Organism: Homo sapiens
Category: Metabolite Pathway / Metabolic

Compounds and other labels in the diagram
Amino acids; Protein

Pathway: Alemtuzumab Drug Metabolism (SMP0127774)